Automatic matches of the figure's words to Homo sapiens gene names (unchecked): CD36, EZH2, SIRT1, SIRT3, PTEN, GPX1, MTOR, FOXO1, KEAP1, SDC1, PTCH1, PDGFRA, FGFR4, HPSE, PDGFC, FGF19, TLR4, NLRP3, MYD88, TRAF6, MST1, LATS1, RECK, NDRG2, STAT3, SOD2, NOX4, ATF2, BDNF, HMGB1, GATA4, SOX6, IGF1, CD40

Caption: The pharmacological action pathway of SalB. (A) The mechanism of SalB in inhibiting fibrosis. (B) The mechanism by which SalB alleviates ROS-induced injury. (C) The mechanism of SalB’s anti-inflammatory and anti-tumor effects. (D) The mechanism by which SalB regulates neuronal function and myocardial injury
Paper: Salvianolic acid B: a promising cardioprotective agent. Yingchun Shao, et al. Front Immunol. 2025 Nov 21;16(NA). PMC12678144, F1
Pathway figure: Pharmacological action pathway of SalB
